Defective SLCO1B1 causes hyperbilirubinemia, Rotor type (HBLRR)

Organism: Homo sapiens
Source: Reactome R-HSA-5619110

The solute carrier organic anion transporter family member 1B1 (SLCO1B1) is expressed on the basolateral surfaces of hepatocytes and mediates the uptake of bilirubin (BIL), a breakdown product of heme degradation, to the liver where it is conjugated and excreted from the body. Defects in SLCO1B1 can cause hyperbilirubinemia, Rotor type (HBLRR; MIM:237450), an autosomal recessive form of primary conjugated hyperbilirubinemia. Mild jaundice, not associated with hemolysis, develops shortly after birth or in childhood (van de Steeg et al. 2012, Sticova & Jirsa 2013, Keppler 2014).
References, PMID: 24151358, 22232210, 24459177

Parent pathway: SLC transporter disorders

Steps:

Step 1. Defective SLCO1B1 does not transport BIL from extracellular region (blood) to cytosol (hepatocyte)
Failed reaction: it does not take place, and no products form. Normal inputs: BIL
Location: extracellular region
Defective catalyst: SLCO1B1 mutants [plasma membrane], lacking its normal bile acid transmembrane transporter activity
The solute carrier organic anion transporter family member 1B1 (SLCO1B1) is expressed on the basolateral surfaces of hepatocytes and mediates the uptake of bilirubin (BIL), a breakdown product of heme degradation, to the liver where it is conjugated and excreted from the body. Defects in SLCO1B1 can cause hyperbilirubinemia, Rotor type (HBLRR; MIM:237450), an autosomal recessive form of primary conjugated hyperbilirubinemia. Mild jaundice, not associated with hemolysis, develops shortly after birth or in childhood. Mutations in SLCO1B1 that can cause HBLRR include R580* and R253* (van de Steeg et al. 2012).
Where:
  BIL = bilirubin(2-)
  SLCO1B1 mutants = any of SLCO1B1 R253*, SLCO1B1 R580*
References, PMID: 22232210

Participating genes (1): SLCO1B1